Pathway: L-ascorbate degradation
Organism: Shigella flexneri serotype 5b (strain 8401)

Class: Cofactor degradation

Sub-pathway: D-xylulose 5-phosphate from L-ascorbate
Step 2 of 4: 3-keto-L-gulonate-6-phosphate decarboxylase UlaD, gene ulaD (SFV_4352), UniProt Q0SX89, EC 4.1.1.85
  3-dehydro-L-gulonate 6-phosphate + H(+) = L-xylulose 5-phosphate + CO2 [RHEA:14353]
  Cofactors: Mg(2+)
  Function: Catalyzes the decarboxylation of 3-keto-L-gulonate-6-P into L-xylulose-5-P. Is involved in the anaerobic L-ascorbate utilization.
  Evidence for the pathway: by sequence model
Step 3 of 4: L-ribulose-5-phosphate 3-epimerase UlaE, gene ulaE (SFV_4353), UniProt Q0SX88, EC 5.1.3.22
  L-ribulose 5-phosphate = L-xylulose 5-phosphate [RHEA:18497]
  Evidence for the pathway: by sequence model
Step 4 of 4: L-ribulose-5-phosphate 4-epimerase UlaF, gene ulaF (SFV_4354), UniProt Q0SX87, EC 5.1.3.4
  L-ribulose 5-phosphate = D-xylulose 5-phosphate [RHEA:22368]
  Cofactors: Zn(2+)
  Evidence for the pathway: by sequence model
